A glycan

Properties:
- Composition: (GlcN)1 (Ino(acyl)-P)1 (Man)3 (EtN)3 (P)3 (protein)1

Pathways:
- Glycosylphosphatidylinositol (GPI)-anchor biosynthesis (map00563)
- Metabolic pathways (map01100)

Networks:
- GPI-anchor biosynthesis (nt06018)

This glycan is (GlcN)1 (Ino(acyl)-P)1 (Man)3 (EtN)3 (P)3 (protein)1.
KEGG glycan G13150

Comment:
- Same as: C22970
